Pathway figure: CXCR3 signaling pathways in different cell types
Paper: Potential therapeutic manipulations of the CXCR3 chemokine axis for the treatment of inflammatory fibrosing diseases. Morgan K. Groover, et al. F1000Res. 2020;9:1197. PMC7590900, Figure 1
Possible Homo sapiens genes, matched automatically to the figure's text: CXCL9, CXCL10, CXCL11, CXCR3, DERA, MICE, CAD, AN, INA

Caption: ( A) Major CXCR3 signaling pathways in leukocytes. CXCL9, CXCL10 or CXC11 bind to CXCR3 to mediate chemotaxis and T cell skewing. Different domains facilitate ligand binding, with the N terminus of CXCR3 facilitating binding of CXCL10 and CXC11. R216 in the second extracellular loop (green star) is required for chemotactic responses for all 3 ligands. All three ligands can induce calcium flux, pERK, and pAKT, though CXCL9/10 require Gαi2 for pERK and β-arrestin2 for pAkt. CXCL11 can activate PLC and PI3K/AKT to mediate migration independent of Gαi. Internalization of CXCR3 induced by CXCL9/10 requires the C terminus, whereas CXC11 requires the 3rd intracellular loop. CXCL9/10 can activate STAT1/5 to enforce Tbet/RORγT expression, whereas CXCL11 activates STAT3/6 to enforce GATA3 expression. ( B) CXCR3-dependent and independent signaling pathways in endothelial cells. CXCL10 activates cAMP, PKA and MEK in dermal endothelial cells to inhibit m-calpain and dampen angiogenesis. In cardiac microvascular endothelial cells, CXCL10 activates the p38/FAK pathway to induce migration, but not proliferation. CXCL10 also exerts effects on endothelial cells independently of CXCR3, but in a manner that requires GAG binding. ( C) CXCR3 signaling in pericytes. Pericytes activate Src, Ras/ERK and PI3K/AKT pathways downstream of CXCR3, which mediate chemotactic responses. Kidney pericytes exhibit increased proliferation downstream of CXCL9/10, which is ERK-dependent (inhibited by PD98059). Interferons inhibit proliferation of pancreatic stellate cells via STAT1, though it is unclear whether this response is via CXCR3 ligands. ( D) Fibroblast responses to CXCR3 ligands. Intestinal myofibroblasts exhibit calcium flux and phosphorylation of PKB, ERK, p90RSK induced by all three ligands. All three ligands induce actin polymerization in a Rho-associated coiled coil-forming protein kinase (ROCK)-dependent manner that is independent of PI3K and Gαi. Signaling in skin dermal fibroblasts has not been fully mapped, though CXCR3 deficiency leads to hypertrophic and hypercellular scarring in mice via increased extracellular matrix proteins, including tenascin C, fibronectin, type I & III collagen, MMP9 and decorin. Color key: CXCL9 = red; CXCL10 = blue; CXCL11 = yellow; CXCL9/10 = purple; CXCL9/10/11 = green.
